Organism: Arabidopsis thaliana
Source: ATRM (Arabidopsis Transcriptional Regulatory Map)

Activated targets (1):
- LEC1 (AT1G21970), Histone superfamily protein: PMID 18695688

Regulon: MYB115 regulon
Regulator gene: AT5G40360, myb domain protein 115
